uncharacterized protein involved in oxidation of intracellular sulfur
KEGG ortholog K06039
Symbol: ychN

[Functional classification]
* KEGG Orthology (KO) > Not Included in Pathway or Brite > Unclassified: signaling and cellular processes > Others

[Genes in model organisms]
* Escherichia coli K-12 MG1655: ychN

[Cross-references]
* COG: COG1553
